Sulfur Reduction

ModelSEED biochemistry holds 5 reactions in this class.

Broader classes: Sulfur Compound Metabolism; Inorganic Nutrient Metabolism; Degradation/Utilization/Assimilation

Pathways whose reactions all fall in this class (3):
- sulfur reduction I (1 reactions)
- sulfur reduction II (via polysulfide) (3 reactions)
- sulfur reduction III (1 reactions)